MNXR137575: trehalose-dimycolate-synthesis

Reaction: trans-methoxy-1-trehalose-monomyclolate (MNXM13145) + alpha1-trehalose-monomyclolate (MNXM6168) = alpha,alpha-trehalose (MNXM1364185) + trehalose-dimycolate--alpha-mycolate--methoxymycolate-tdm2 (MNXM7832)
Not balanced or not checked.

The same reaction in each source database:
- ModelSEED rxn13534 (trehalose-dimycolate-synthesis; TDMS2): alpha1-trehalose-monomyclolate + trans-methoxy-1-trehalose-monomyclolate = TRHL + trehalose-dimycolate--alpha-mycolate--methoxymycolate-tdm2
